Metabolic network
Kinetic and data-driven modeling of pancreatic β-cell central carbon metabolism and insulin secretion. Patrick E. Gelbach, et al. PLoS Comput Biol. 2022 Oct;18(10):e1010555. PMC9612825, F1

The network of pancreatic beta cell central metabolism consists of 56 metabolites connected via 65 enzyme-catalyzed reactions, making up glycolysis, glutaminolysis, PPP, TCA Cycle, polyol pathway, the electron transport chain, and shuttles between the cytoplasm and mitochondria (denoted by the shaded rectangle). For clarity, some metabolites are shown as multiple nodes within a subcompartment (for example, mitochondrial AKG is shown as two nodes, though they represent the same metabolic species). As part of model training, we performed a sensitivity analysis, and the reactions whose Vmax values were significantly impactful are colored green. We compared model predictions of metabolite levels after 60 minutes of stimulation with 2.8 mM glucose, relative to metabolite levels following 60 minutes of stimulation with 16.7 mM, to qualitative shifts in metabolism as reported in the literature, provided in the supplemental material (). The experimental observations are indicated by the left half of the metabolite nodes, and the model predictions are shown on the right. The model can differentiate between metabolite location (cytosol versus mitochondria), while the mass spectrometry approaches can only measure the total (pooled) amount of a metabolite; we have outlined those metabolites in orange. The full set of abbreviations and reaction equations is given in .

Text mining of the figure suggests these Homo sapiens genes: G6PD, GAPDH, TK2, ME1, MAL, PIR, RPE, MDH1, MDH2, GAA, GOT1, GPT, CS, CIT, GOT2
Text mining of the figure suggests these Mus musculus genes: Hk, tp, Gapdh, Tk2, Tk1, Me1, Mal, Pir, Rpe, Mdh1, Mdh2, Gaa, Got1, Gpt, Cs, Cit, Got2, di
